Automatic matches of the figure's words to Homo sapiens gene names (unchecked): NGF, RHOA, SMAD3, COPD

Caption: The signaling pathways related to NGF in lung diseases. NGF upregulates these factors to cause the development of lung diseases. Anti-NGF, which regulates the RhoA–ROCK, TGF-β1–SMAD3, and NGF–TrkA pathways, can improve those lung diseases. The black line indicates the pathway affecting PF; the gray lines indicate pathways affecting PH; the green lines indicate pathways affecting asthma; the orange lines indicate pathways affecting lung cancer; and the yellow lines indicate pathways affecting COPD.
Paper: Nerve Growth Factor: A Potential Therapeutic Target for Lung Diseases. Piaoyang Liu, et al. Int J Mol Sci. 2021 Sep;22(17):9112. PMC8430922, F3
Pathway figure: Nerve Growth Factor: A Potential Therapeutic Target for Lung Diseases
